vancomycin resistance I in an organism that the file does not name
Subsystem of OptFlux repository model iCyj826, a genome-scale metabolic model of an organism that the file does not name. It holds 1 reaction and 1 gene.
The model file names no subsystems; reactions are grouped by the subsystem or pathway that their identifiers have in BiGG, VMH, KEGG or MetaCyc, so a group may be only a fragment of its pathway.

1. D-Ala-D-Ala dipeptidase (rxn07466), EC 3.4.13.22, 3.4.17.14
   H2O + Ala-Ala -> 2 D-Alanine  (cytosol)
   Genes: Cyan7822_3187